Pyridoxine
organism not stated, Comparative Toxicogenomics Database, MeSH D011736

Interactions in context:
- Pyridoxine inhibits the reaction [2,2'-azobis(2-amidinopropane) results in increased oxidation of PTH protein] (PMID 19455640)
